Protein: Eif2ak2 (eukaryotic translation initiation factor 2-alpha kinase 2)
Species: Mus musculus
Database: PhosphoSitePlus regulatory sites
Protein type: EC 2.7.10.2; EC 2.7.11.1; KINASE; Kinase, protein; Protein kinase, Other; Protein kinase, Ser/Thr (non-receptor); Protein kinase, tyrosine (non-receptor); Translation
UniProt: Q03963

Modified sites with a known effect (1):
- T414 phosphorylation: SRTRRTGtLQYMSPE | domain Pkinase | process: apoptosis, induced; translation, inhibited | PMID 34647267
